One subsystem of iSbBS512_1146, a genome-scale metabolic model of Shigella boydii CDC 3083-94: 1 reaction and 1 gene.

reaction | equation | compartment | EC | gene rule | PMID
Deoxyadenylate kinase | ATP + DAMP ⇌ ADP + DADP | cytosol | 2.7.4.11, 2.7.4.13, 2.7.4.3 | adk [SbBS512_E0406] | -

Subsystem: purine metabolism